Tiapamil Hydrochloride
Rattus norvegicus, Comparative Toxicogenomics Database, MeSH D013976

Tiapamil Hydrochloride binds to protein:
- Drd2 (PMID 2901473)
